MLL5 protein (gene MLL5, UniProt A2VE12, BMDBP02355)

Organism: Bos taurus
Type: enzyme
General function: Involved in protein binding

Associated metabolites
Zinc